Caption: Proposed metabolic pathway for praliciguat in rats
Paper: Pharmacokinetics, mass balance, tissue distribution, metabolism, and excretion of praliciguat, a clinical‐stage soluble guanylate cyclase stimulator in rats. Ali R. Banijamali, et al. Pharmacol Res Perspect. 2020 Apr;8(2):e00579. PMC7171252, FIGURE 4
Pathway figure: Proposed metabolic pathway for praliciguat in rats
